Reaction: octadecanoyl-CoA (MNXM1104352) + H(+) (MNXM1) + O2 (MNXM735438) + NADPH (MNXM738702) = (9E)-octadecenoyl-CoA (MNXM1364156) + NADP(+) (MNXM5) + 2 H2O (WATER)
Mass and charge balanced.
Compounds:
- octadecanoyl-CoA (MNXM1104352; chebi:57394), C39H66N7O17P3S, charge -4, SMILES CCCCCCCCCCCCCCCCCC(=O)SCCNC(=O)CCNC(=O)[C@H](O)C(C)(C)COP(=O)([O-])OP(=O)([O-])OC[C@H]1O[C@@H](N2C=NC3=C2N=CN=C3N)[C@H](O)[C@@H]1OP(=O)([O-])[O-]
- H(+) (MNXM1; mnx:PROTON), H, charge 1, SMILES [H+]
- O2 (MNXM735438; chebi:15379), O2, charge 0, SMILES O=O
- NADPH (MNXM738702; chebi:57783), C21H26N7O17P3, charge -4, SMILES NC(=O)C1=CN([C@@H]2O[C@H](COP(=O)([O-])OP(=O)([O-])OC[C@H]3O[C@@H](N4C=NC5=C4N=CN=C5N)[C@H](OP(=O)([O-])[O-])[C@@H]3O)[C@@H](O)[C@H]2O)C=CC1
- (9E)-octadecenoyl-CoA (MNXM1364156; chebi:77537), C39H64N7O17P3S, charge -4, SMILES CCCCCCCC/C=C/CCCCCCCC(=O)SCCNC(=O)CCNC(=O)[C@H](O)C(C)(C)COP(=O)([O-])OP(=O)([O-])OC[C@H]1O[C@@H](N2C=NC3=C2N=CN=C3N)[C@H](O)[C@@H]1OP(=O)([O-])[O-]
- NADP(+) (MNXM5; chebi:58349), C21H25N7O17P3, charge -3, SMILES NC(=O)C1=CC=C[N+]([C@@H]2O[C@H](COP(=O)([O-])OP(=O)([O-])OC[C@H]3O[C@@H](N4C=NC5=C4N=CN=C5N)[C@H](OP(=O)([O-])[O-])[C@@H]3O)[C@@H](O)[C@H]2O)=C1
- H2O (WATER; mnx:WATER), H2O, charge 0, SMILES [H]O[H]

The same reaction in each source database:
- BiGG: 2 H2O H2O + Nicotinamide adenine dinucleotide phosphate + 9E-Octadecenoic Acid = H+ + Nicotinamide adenine dinucleotide phosphate - reduced + O2 O2 + Stearoyl-CoA (n-C18:0CoA)
- VMH: O2 + h + Nicotinamide adenine dinucleotide phosphate - reduced + Stearoyl-CoA (n-C18:0CoA) => 2 Water + Nicotinamide adenine dinucleotide phosphate + Elaidic acid

Names: Stearoyl Coenzyme A 9-Desaturase

Source identifiers: BiGG HMR_2295, VMH HMR_2295
MetaNetX MNXR197328
